Reaction: UDP + Triglucosyl-1,2 dianteisoheptadecanoylglycerol = UDP-alpha-D-glucose + Diglucosyl-1,2 dianteisoheptadecanoylglycerol
Not balanced or not checked.
Compounds:
- UDP (MNXM1102128; chebi:58223), C9H11N2O12P2, charge -3, SMILES O=C1C=CN([C@@H]2O[C@H](COP(=O)([O-])OP(=O)([O-])[O-])[C@@H](O)[C@H]2O)C(=O)N1
- Triglucosyl-1,2 dianteisoheptadecanoylglycerol (MNXM9172; seedM:cpd15711)
- UDP-alpha-D-glucose (MNXM1364019; chebi:58885), C15H22N2O17P2, charge -2, SMILES O=C1C=CN([C@@H]2O[C@H](COP(=O)([O-])OP(=O)([O-])O[C@H]3O[C@H](CO)[C@@H](O)[C@H](O)[C@H]3O)[C@@H](O)[C@H]2O)C(=O)N1
- Diglucosyl-1,2 dianteisoheptadecanoylglycerol (MNXM6240; seedM:cpd15732)

The same reaction in each source database:
- ModelSEED: UDP-glucose + Diglucosyl-1,2 dianteisoheptadecanoylglycerol = UDP + Triglucosyl-1,2 dianteisoheptadecanoylglycerol

Names: anteisoheptadecanoyl-UDP-glucosyltransferase (triglucosyl)

Source identifiers: ModelSEED rxn10248
MetaNetX MNXR144695
